Organism: Mus musculus
Source: miRTarBase
Content: experimentally tested microRNA to target interactions; genes are those of the organism named

Weak evidence from HITS-CLIP, PMID 21258322 (12):
Grap, Zfp113, Bach2, H2-Q4, Mettl2, Zfp866, Cdc42se2, Nol10, Asxl2, Ppp2r3d, Ogdh, Cd300a

Weak evidence from HITS-CLIP, PMID 23142080 (1):
Rab27a

Weak evidence from HITS-CLIP, PMID 25083871 (7):
- Fndc1 (fibronectin type III domain containing 1)
- Mcc (mutated in colorectal cancers)
- Msi2 (musashi RNA-binding protein 2)
- Ttc14 (tetratricopeptide repeat domain 14)
- Ptprg (protein tyrosine phosphatase receptor type G)
- Hipk3 (homeodomain interacting protein kinase 3)
- Cdc37l1 (cell division cycle 37-like 1)

microRNA: mmu-miR-291b-5p
